A biochemical reaction

Equation
O-Acylcarnitine + H2O <=> Fatty acid + L-Carnitine

Compounds
H2O (C00001, H2O)
Fatty acid (C00162, CHO2R)
L-Carnitine (C00318, C7H15NO3)
O-Acylcarnitine (C02301, C8H14NO4R)

Substrate-product pairs
L-Carnitine / O-Acylcarnitine (RC00037)
Fatty acid / O-Acylcarnitine (RC00094)

The reaction described above: O-acylcarnitine acylhydrolase
KEGG reaction R01924

Enzymes
acylcarnitine hydrolase (EC 3.1.1.28)

Cross-references
RHEA: 17104
